Organism: Mus musculus
Source: PhosphoSitePlus kinase-substrate dataset
Notation: residue and position, then seven residues on each side, with modifiable residues in lower case

Substrates (1):
- Cdk1 (cyclin dependent kinase 1): Y15 EKIGEGtyGVVyKGR in Pkinase (in vivo)

Kinase: Wee2 (WEE1 homolog 2 (S. pombe))
